L-glutathione (cpd30635) in ModelSEED biochemistry

formula C10H17N3O6S, charge 0, mass 307.0

Formed in:
- L-glutathione [inside] <=> L-glutathione [outside] (rxn39215)